Rewired transcription network regulating metabolic pathways for tolerant industrial yeast Saccharomyces cerevisiae NRRL Y-50049
ChiNet uncovers rewired transcription subnetworks in tolerant yeast for advanced biofuels conversion. Yang Zhang, et al. Nucleic Acids Res. 2015 May 19;43(9):4393-4407. PMC4482087, F6

The rewired transcription network regulating metabolic pathways for tolerant industrial yeast Saccharomyces cerevisiae NRRL Y-50049. The network is formed by joining rewired upstream transcription subnetworks to downstream metabolic pathways in the tolerant strain Y-50049 versus the control during the lag phase of cell growth. Oval nodes represent over—(red) or under—(green) expressed transcription factors in Y-50049; the darkness is proportional to the level of over- or under-expression. Boxes represent metabolic pathways. An edge from a transcription factor to a metabolic pathway box denotes a significant interaction from the transcription factor to an enzyme-encoding gene on the pathway. Brown/Blue edges are statistically significantly rewired/conserved interactions across the two strains. All subnetworks before joining have adjusted heterogeneity P-value PD ≤ 0.05.

Possible Homo sapiens genes, matched automatically to the figure's text: NRG2, GAL, OAF
